A drug

Properties:
* Formula: C17H20F3N7O2
* Exact mass: 411.1631
* Mol weight: 411.38

Efficacy:
* Antineoplastic, Phosphatidylinositol 3-kinase inhibitor

Targets:
* PIK3C
* MTOR

Pathways of the targets:
* mTOR signaling pathway (hsa04150)
* PI3K-Akt signaling pathway (hsa04151)
* Pathways in cancer (hsa05200)

Class:
* Antineoplastic
* DG03139  PI3K inhibitor

This drug is Bimiralisib (USAN/INN).
KEGG drug D11440

Classification:
* Drug groups > Antineoplastic > DG03139  PI3K inhibitor
* Target-based classification of drugs > Protein kinases > Serine/threonine kinases > Other > MTOR
* Target-based classification of drugs > Enzymes > Transferases (EC2) > Phosphotransferase > PIK3C

Cross-references:
* CAS: 1225037-39-7
* PubChem: 384585417
* PDB-CCD: A3W[PDBj]
